Possible Homo sapiens genes, matched automatically to the figure's text: BAD, BIK, BID, BAX, APAF1, XIAP
Possible Mus musculus genes, matched automatically to the figure's text: Bad, Bik, Bid, Bax, Apaf1, Xiap

Caption: Bcl-2 family of proteins and their role in the intrinsic apoptotic pathway. The anti-apoptotic proteins (Bcl-2, Bcl-xL, Mcl-1) inhibit the activity of the pro-apoptotic proteins. The anti-apoptotic proteins are inhibited by sensitizer BH3-only proteins (Bik, Bad, Noxa) and activator BH3-only proteins (Bid, Bim). Activator BH3-only proteins, through binding to pore-forming proteins (Bax, Bak) induce their conformational change, oligomerization, and mitochondrial membrane permeabilization. This causes the release of cytochrome c, which associates with APAF1 to form the apoptosome activating procaspase-9. The apoptogenic factor SMAC released from the intermembrane space inhibits XIAP, an apoptosis inhibitor that binds caspases. Created with BioRender.com (accessed on 5 December 2021).
Paper: Regulation of Bcl-2 Family Proteins in Estrogen Receptor-Positive Breast Cancer and Their Implications in Endocrine Therapy. Anna Kawiak, et al. Cancers (Basel). 2022 Jan;14(2):279. PMC8773933, F3
Pathway figure: Bcl-2 Family Proteins in Estrogen Receptor-Positive Breast Cancer and Their Implications in Endocrine Therapy
